MNXR132886: beta-lactamase

Reaction: cefotaxime(1-) + H2O = Substituted beta-amino acid
Not balanced or not checked.
EC numbers: 3.5.2.6 (beta-lactamase)

The same reaction in each source database:
- SABIO-RK 6697: H2O + Cefotaxime = Substituted beta-amino acid
